Candidate Homo sapiens genes, from OCR of the figure and alias matching: PRC1, TAL1, BARD1, BRCA1, RNF168, RNF8, ME1, ME2, ME3, HDAC1, HDAC2, KDM2A, SETMAR, MBTD1, KDM4A, PALB2, L3MBTL1, VCP, RAD51

Caption: Histone modifications, dynamically added or removed around the DNA damage site, constitute an integrated signal for the DSBs repair pathway choice. (A) 53BP1 is a master regulator of DNA double-strand break repair pathway choice toward NHEJ and its binding to chromatin is mainly regulated by specific histone modifications, comprising H2A ubiquitylation and H3 and H4 methylation. Indeed, specific HPTMs can generate a docking site for 53BP1, which binds the ubiquitinated H2A/H2A.X K13/15/119 through its UDR motif and H4K20me2, H4K16me1, and H3K79me2 through its tandem Tudor domain. Therefore, despite H4K20me2 being the main histone mark involved in 53BP1 recruitment, other marks may contribute to it. For example, the deacetylation of H4K16 by HDAC1/2 indirectly promotes the 53BP1 recruitment and the NHEJ over HR, because it makes possible the methylation of this lysine residue. Under normal conditions, the H4K20me2 mark is masked by various interacting proteins, including L3MBTL1 and KDM4A/JMJD2A. Upon DNA DSBs induction, the ATM phosphorylation cascade promotes the recruitment of the E3 ubiquitin ligase RNF8 to the DNA damage site, which, together with the E2 ubiquitin ligase UBC13, promotes the relocation of the E3 ubiquitin ligase RNF168 to the DNA break sites. LSD1 may favor the 53BP1 recruitment interacting with RNF168 and/or thanks to a possible epigenetic cross-talk between H3K4 demethylation and H2A ubiquitylation. RNF168 catalyzes in turn the H2A K13/15 mono-ubiquitination and the poly-ubiquitination of L3MBTL1 and KDM4A, leading to RNF8-dependent degradation of KDM4A and to VCP-mediated and ubiquitin-dependent removal of L3MBTL1 from chromatin, favoring the unmasking of H4K20me2 and the loading of 53BP1 around the damaged site. LSD1 can also disadvantage 53BP1 recruitment, negatively regulating the interaction between p53 and 53BP1 (not shown). After DSB induction by IR, the H3K36me2 markedly increases, improving the association of early NHEJ factors such as Ku70/Ku80 and NBS1 at the damage site. Once activated, ATM (not shown) may negatively regulate KDM2A chromatin-binding capacity, favoring its displacement, which favors an increase of H3K36 di-methylation mark near the DNA damage sites by SETMAR. H3K36me3 can favor the retention of the NHEJ-associated factor PHF1, which is recruited in a Ku70/Ku80 dependent way and which supports an open chromatin for the efficient DNA repair. In contrast to H3K36me2, H3K36me3 regulates both NHEJ and HR, probably depending on the relative abundance of its reader factors and/or by the chromatin context. In this regard, pre-existing transcription-associated and cell cycle-regulated histone modifications together with those damage-induced regulate the DNA repair pathways. (B) The pre-existing H3K36me3 mark at actively transcribed gene bodies favors DNA repair by HR pathway choice: in human cells, both LEDGF (Lens epithelium-derived growth factor), via its PWWP reader domain, and MRG15, via its chromodomain, can bind H3K36me3, promoting the recruitment of CtIP and PALB2, two crucial factors for the DNA end-resection and strand invasion, respectively. Moreover, mutually exclusive histone modifications can contribute to tip the balance between HR and NHEJ in DSB repair pathway choice: a switch between ubiquitylation and acetylation on H2AK15 and H4K16 can favor HR over NHEJ. The human NuA4/TIP60 acetyltransferase complex is able to inhibit the 53BP1 recruitment both through this mechanism and by targeting the same H4K20me2 mark, by binding H4K20me with the MBT (malignant brain tumor) domain of MBTD1, its stable subunit. Moreover, the human NuA4/TIP60 acetyltransferase complex promotes the repositioning of 53BP1 through other mechanisms, such as the acetylation of H2A/H2AX K13/15 that blocks the recruitment of RNF8/168 and through the acetylation of H4K16 that impedes the methylation of this lysin residue, limiting the recruitment of 53BP1. KDM4A, besides masking H3K20me2 and limiting the 53BP1 recruitment thus inhibiting the NHEJ pathway, negatively regulates the DDR also removing H3K36me3 mark thus inhibiting the HR pathway. Conversely, KMT3A favors the HR through the methylation of H3K36. KMT1E favors the HR though the methylation of H3K9. Indeed, the H3K9me2 mark is involved in the recruitment of NuA4/TIP60 acetyltransferase complex, and H3K9me3 is involved in the recruitment of BARD1/BRCA1 Ub ligase activity on H2AK127 favoring the DNA end-resection, the repositioning of 53BP1 and thus the HR. Created using BioRender.
Paper: Corrigendum: The Role of Histone Lysine Methylation in the Response of Mammalian Cells to Ionizing Radiation. Elena Di Nisio, et al. Front Genet. 2022;13:896771. PMC9043895, F3
Pathway figure: Corrigendum: The Role of Histone Lysine Methylation in the Response of Mammalian Cells to Ionizing Radiation
